RHEA:67644: dZDP + ATP = dZTP + ADP

Left side:
- dZDP [2-amino-2'-deoxyadenosine 5'-diphosphate(3−)]: CHEBI:172929; formula C10H13N6O9P2, charge -3; SMILES Nc1nc(N)c2ncn([C@H]3C[C@H](O)[C@@H](COP(=O)([O-])OP(=O)([O-])[O-])O3)c2n1
- ATP [ATP(4−)]: CHEBI:30616; formula C10H12N5O13P3, charge -4; SMILES Nc1ncnc2c1ncn2[C@@H]1O[C@H](COP(=O)([O-])OP(=O)([O-])OP(=O)([O-])[O-])[C@@H](O)[C@H]1O
Right side:
- dZTP [2-amino-2'-deoxyadenosine 5'-triphosphate(4−)]: CHEBI:172931; formula C10H13N6O12P3, charge -4; SMILES Nc1nc(N)c2ncn([C@H]3C[C@H](O)[C@@H](COP(=O)([O-])OP(=O)([O-])OP(=O)([O-])[O-])O3)c2n1
- ADP [ADP(3−)]: CHEBI:456216; formula C10H12N5O10P2, charge -3; SMILES Nc1ncnc2c1ncn2[C@@H]1O[C@H](COP(=O)([O-])OP(=O)([O-])[O-])[C@@H](O)[C@H]1O
Reaction SMILES (left to right): NC1=NC2=C(N=CN2[C@H]2C[C@H](O)[C@@H](COP(=O)([O-])OP(=O)([O-])[O-])O2)C(N)=N1.NC1=NC=NC2=C1N=CN2[C@@H]1O[C@H](COP(=O)([O-])OP(=O)([O-])OP(=O)([O-])[O-])[C@@H](O)[C@H]1O>>NC1=NC2=C(N=CN2[C@H]2C[C@H](O)[C@@H](COP(=O)([O-])OP(=O)([O-])OP(=O)([O-])[O-])O2)C(N)=N1.NC1=NC=NC2=C1N=CN2[C@@H]1O[C@H](COP(=O)([O-])OP(=O)([O-])[O-])[C@@H](O)[C@H]1O
Status: approved, chemically balanced.

Enzymes curated in Swiss-Prot (21 proteins, 21 organisms):
- Vibrio cholerae serotype O1 (strain ATCC 39315 / El Tor Inaba N16961): ndk, Nucleoside diphosphate kinase (Q9KTX4; experimental; PMID:33926955)
- Acinetobacter baumannii (strain AB0057): ndk, Nucleoside diphosphate kinase (B7I5G3; by similarity)
- Acinetobacter baumannii (strain AB307-0294): ndk, Nucleoside diphosphate kinase (B7H073; by similarity)
- Acinetobacter baumannii (strain ACICU): ndk, Nucleoside diphosphate kinase (B2I3E1; by similarity)
- Acinetobacter baumannii (strain ATCC 17978 / DSM 105126 / CIP 53.77 / LMG 1025 / NCDC KC755 / 5377): ndk, Nucleoside diphosphate kinase (A3M207; by similarity)
- Acinetobacter baumannii (strain AYE): ndk, Nucleoside diphosphate kinase (B0V4U1; by similarity)
- Acinetobacter baumannii (strain SDF): ndk, Nucleoside diphosphate kinase (B0VKS3; by similarity)
- Parasynechococcus marenigrum (strain WH8102): ndk, Nucleoside diphosphate kinase (Q7U3S1; by similarity)
- Picosynechococcus sp. (strain ATCC 27264 / PCC 7002 / PR-6) (Agmenellum quadruplicatum): ndk, Nucleoside diphosphate kinase (B1XIE7; by similarity)
- Salmonella choleraesuis (strain SC-B67): ndk, Nucleoside diphosphate kinase (Q57LI3; by similarity)
- Salmonella paratyphi C (strain RKS4594): ndk, Nucleoside diphosphate kinase (C0PYM7; by similarity)
- Synechococcus elongatus (strain ATCC 33912 / PCC 7942 / FACHB-805) (Anacystis nidulans R2): ndk, Nucleoside diphosphate kinase (P50590; by similarity)
- Synechococcus sp. (strain ATCC 27144 / PCC 6301 / SAUG 1402/1) (Anacystis nidulans): ndk, Nucleoside diphosphate kinase (Q5N1M1; by similarity)
- Synechococcus sp. (strain CC9311): ndk, Nucleoside diphosphate kinase (Q0I6J3; by similarity)
- Synechococcus sp. (strain CC9605): ndk, Nucleoside diphosphate kinase (Q3AGP0; by similarity)
- Synechococcus sp. (strain CC9902): ndk, Nucleoside diphosphate kinase (Q3AVV5; by similarity)
- Synechococcus sp. (strain JA-2-3B'a(2-13)) (Cyanobacteria bacterium Yellowstone B-Prime): ndk, Nucleoside diphosphate kinase (Q2JPL4; by similarity)
- Synechococcus sp. (strain JA-3-3Ab) (Cyanobacteria bacterium Yellowstone A-Prime): ndk, Nucleoside diphosphate kinase (Q2JVI1; by similarity)
- Synechococcus sp. (strain WH7803): ndk, Nucleoside diphosphate kinase (A5GPE9; by similarity)
- Vibrio cholerae serotype O1 (strain ATCC 39541 / Classical Ogawa 395 / O395): ndk, Nucleoside diphosphate kinase (A5F3F7; by similarity)
- Vibrio cholerae serotype O1 (strain M66-2): ndk, Nucleoside diphosphate kinase (C3LT09; by similarity)

Literature: PMID:33926955, PMID:33926954
